# CACNA1B-CACNA2D1-CACNB3 complex

Organism: Homo sapiens
Source: CORUM
Cell line: HEK293F cells
Purification: electron microscopy
Reference: PMID 34234349

The neuronal-type (N-type) voltage-gated calcium (Cav) channels, which are designated Cav2.2, have an important role in the release of neurotransmitters.

Subunits (3):
- CACNA1B (calcium voltage-gated channel subunit alpha1 B): Voltage-dependent N-type calcium channel subunit alpha-1B
- CACNA2D1 (calcium voltage-gated channel auxiliary subunit alpha2delta 1): Voltage-dependent calcium channel subunit alpha-2/delta-1
- CACNB3 (calcium voltage-gated channel auxiliary subunit beta 3): Voltage-dependent L-type calcium channel subunit beta-3

Synonyms: CaV2.2-alpha2delta1-beta3 complex
Functions: voltage-gated calcium channel activity; calcium ion import across plasma membrane
Drugs: Ziconotide is a Cav2.2-specific peptide pore blocker that has been clinically used for treating intractable pain.
